Possible Homo sapiens genes, matched automatically to the figure's text: MPL, MPI, MAL, BUB3, PCNA, CDK2, CA14, C2

Caption: KEGG mapping for cell cycle pathway. The green boxes represent the annotated protein found in our library. The white boxes are the unidentified proteins in our database sequences.
Paper: Transcriptome analysis of neoplastic hemocytes in soft-shell clams Mya arenaria: Focus on cell cycle molecular mechanism. Ahmed Siah, et al. Results Immunol. 2013;3:95-103. PMC3908331, F9
Pathway figure: KEGG mapping for cell cycle pathway
